cypermethrin
Haemaphysalis longicornis, Comparative Toxicogenomics Database, MeSH C017160

Effects on cell and tissue processes:
- cypermethrin results in decreased glutathione transferase activity (PMID 30092823)
